Type: protein
Organism: Homo sapiens

Targets:
- [this protein] up-regulates the activity of GNA13 by binding. PMID 31160049
- [this protein] up-regulates the activity of GNA15 by binding. PMID 31160049
- [this protein] up-regulates the activity of GNAI1 by binding. PMID 31160049
- [this protein] up-regulates the activity of GNAI3 by binding. PMID 31160049
- [this protein] up-regulates the activity of GNAO1 by binding. PMID 31160049
- [this protein] up-regulates the activity of GNAZ by binding. PMID 31160049

Regulator: P2RY4
Identifier: P51582
Protein name: P2Y purinoceptor 4